A compound

[Properties]
Formula: C31H52O2
Exact mass: 456.3967
Mol weight: 456.74

[Reactions]
24-Methylidenecycloartanol + 2 Ferrocytochrome b5 + Oxygen + 2 H+ <=> this compound + 2 Ferricytochrome b5 + H2O (R12368, EC 1.14.18.10)
this compound + 2 Ferrocytochrome b5 + Oxygen + 2 H+ <=> 4alpha-Formyl-4beta,14alpha-dimethyl-9beta,19-cyclo-5alpha-ergost-24(24(1))-en-3beta-ol + 2 Ferricytochrome b5 + 2 H2O (R12369, EC 1.14.18.10)

This compound is 4alpha-(Hydroxymethyl)-4beta,14alpha-dimethyl-9beta,19-cyclo-5alpha-ergost-24(24(1))-en-3beta-ol.
KEGG compound C22114
Also called: 24-Methylenecycloartane-3,28-diol

[Cross-references]
PubChem: 405226306
